myadml2l (ZFIN:ZDB-GENE-180320-1)
Organism: Danio rerio
Type: Gene Ontology causal activity model

Annotated activities:
- ZDB-GENE-180320-1 acts causally upstream of or within skeletal system development [PMID 28835471]
- ZDB-GENE-180320-1 acts causally upstream of or within embryonic skeletal system development [PMID 28835471]